MNXR129594: triacylglycerol lipase

Reaction: 1-Monoacetin + H2O = H(+) + acetate + glycerol
Mass and charge balanced.
Compounds:
- 1-Monoacetin (MNXM165491; sabiorkM:25158), C5H10O4, charge 0, SMILES CC(=O)OCC(O)CO
- H2O (WATER; mnx:WATER), H2O, charge 0, SMILES [H]O[H]
- H(+) (MNXM1; mnx:PROTON), H, charge 1, SMILES [H+]
- acetate (MNXM26; chebi:30089), C2H3O2, charge -1, SMILES CC(=O)[O-]
- glycerol (MNXM89612; chebi:17754), C3H8O3, charge 0, SMILES OCC(O)CO
EC numbers: 3.1.1.3 (triacylglycerol lipase)

The same reaction in each source database:
- SABIO-RK 10296: H2O + 1-Monoacetin = Acetate + Glycerol
